Organism: Homo sapiens
Source: DIANA-TarBase

Experimentally supported targets (45):
- ABI2 (abl interactor 2)
- ACTR1A (actin related protein 1A)
- ADCYAP1 (adenylate cyclase activating polypeptide 1)
- AGTPBP1 (ATP/GTP binding carboxypeptidase 1)
- AMBP (alpha-1-microglobulin/bikunin precursor)
- ATXN1L (ataxin 1 like)
- BCLAF3 (BCLAF1 and THRAP3 family member 3)
- BMI1 (BMI1 proto-oncogene, polycomb ring finger)
- C1orf198 (chromosome 1 open reading frame 198)
- CAND1 (cullin associated and neddylation dissociated 1)
- CBX1 (chromobox 1)
- CCDC47 (coiled-coil domain containing 47)
- CMPK1 (cytidine/uridine monophosphate kinase 1)
- CREBRF (CREB3 regulatory factor)
- CREM (cAMP responsive element modulator)
- DENND4C (DENN domain containing 4C)
- FIGN (fidgetin, microtubule severing factor)
- FUCA2 (alpha-L-fucosidase 2)
- FUS (FUS DNA/RNA binding protein)
- GNL3 (G protein nucleolar 3)
- KMT2D (lysine methyltransferase 2D)
- LMAN1 (lectin, mannose binding 1)
- LPGAT1 (lysophosphatidylglycerol acyltransferase 1)
- MAP1B (microtubule associated protein 1B)
- MKLN1 (muskelin 1)
- PCMTD1 (protein-L-isoaspartate (D-aspartate) O-methyltransferase domain containing 1)
- PRKAR1A (protein kinase cAMP-dependent type I regulatory subunit alpha)
- PRRC2C (proline rich coiled-coil 2C)
- RAB10 (RAB10, member RAS oncogene family)
- RB1CC1 (RB1 inducible coiled-coil 1)
- RBM25 (RNA binding motif protein 25)
- SCYL2 (SCY1 like pseudokinase 2)
- SLC23A2 (solute carrier family 23 member 2)
- SSBP4 (single stranded DNA binding protein 4)
- STRN (striatin)
- SUCO (SUN domain containing ossification factor)
- TFPI2 (tissue factor pathway inhibitor 2)
- THUMPD1 (THUMP domain 1 NAT10 acetyltransferase adaptor)
- TJP2 (tight junction protein 2)
- TMEM182 (transmembrane protein 182)
- UBA6 (ubiquitin like modifier activating enzyme 6)
- USP40 (ubiquitin specific peptidase 40)
- VAPA (VAMP associated protein A)
- YLPM1 (YLP motif containing 1)
- ZNF880 (zinc finger protein 880)

microRNA: hsa-miR-522-3p
